lanosterol biosynthesis

Organisms with evidence: Gemmata obscuriglobus, Homo sapiens, Methylococcus capsulatus, Methylosphaera hansonii, Nannocystis exedens, Saccharomyces cerevisiae, Stigmatella aurantiaca
Source: MetaCyc

Identifier: PWY-6132
Pathway class: Sterol Biosynthesis
Part of: superpathway of ergosterol biosynthesis I; cholesterol biosynthesis I
Linked pathways: (3S)-2,3-epoxy-2,3-dihydrosqualene -> epoxysqualene biosynthesis; lanosterol -> zymosterol biosynthesis
Expected taxonomic range: Planctomycetales; Cyanobacteriota; Bacteroidetes; Opisthokonta; Pseudomonadota; Planctomycetes
References: PMID 12519197, 12120044, 17928701, 14660793, 10802170, 16351060

Summary:
Sterols are ubiquitous components of eukaryotes that play a key role in controlling fluidity and flexibility of their cell membranes. lanosterol is a tetracyclic triterpenoid, which is the compound from which all sterols are derived.

Lanosterol is found in vertebrates and fungi, where it is an intermediate in the synthesis of cholesterol and ergosterol, respectively. In addition, lanosterol has been found in several prokaryotes, including the Myxococcales species Stigmatella aurantiaca [PMID 12519197] and Nannocystis exedens [Kohl83], Gemmata obscuriglobus [PMID 14660793], and Methylosphaera hansonii [PMID 10802170].

The enzyme that catalyzes the conversion of (3S)-2,3-epoxy-2,3-dihydrosqualene to lanosterol is lanosterol synthase, also known as 2,3-oxidosqualene-lanosterol cyclase. The polycyclization cascade of (3S)-2,3-epoxy-2,3-dihydrosqualene is one of the most complicated biochemical reactions catalyzed by a single protein. It leads to the formation of new carbon-carbon bonds with accurate regio- and stereochemical specificities [PMID 12120044, 16351060].

A prokaryotic enzyme has recently been cloned from Methylococcus capsulatus and expressed in Escherichia coli, confirming activity [PMID 17928701]. The enzymatic reaction proceeded in a regio- and stereospecific fashion identical to those from eukaryotic species, implying that the bacterial gene may have been acquired from ancient eukaryotes (along with the gene encoding squalene monooxygenase) through lateral gene transfer [PMID 17928701].

Steps:
1. (3S)-2,3-epoxy-2,3-dihydrosqualene => lanosterol (EC 5.4.99.7; LANOSTEROL-SYNTHASE-RXN)
   enzyme: lanosterol synthase [Methylococcus capsulatus], encoded by osc (Q603D4)
   enzyme: lanosterol synthase [Homo sapiens], encoded by LSS (P48449); inhibited by Ro 48-8701; located in endoplasmic reticulum
   enzyme: 2,3-oxidosqualene-lanosterol cyclase [Saccharomyces cerevisiae], encoded by ERG7 (YHR072W)

Genes (3): osc, LSS, ERG7
